TET1 (Homo sapiens): relations recorded in HumanCyc
These relations were computed from reaction records, so a cited paper may support only one of the underlying steps.

TET1 catalyses a step that follows the step catalysed by ABAT [PMID 20639862, 21817016]; D2HGDH [PMID 15070399, 20639862, 21817016]; DNMT1 [PMID 20639862]; DNMT3A [PMID 20639862]; DNMT3B [PMID 20639862]; GOT1 [PMID 7460273, 20639862, 21817016, 27827456]; GOT1L1 [PMID 20639862, 21817016]; GPT [PMID 1931970, 20639862, 21817016]; GPT2 [PMID 11863375, 20639862, 21817016]; IDH1 [PMID 15173171, 20639862, 21817016]; IDH2 [PMID 11969, 20639862, 21817016]; L2HGDH [PMID 20639862, 21817016]; PSAT1 [PMID 12633500, 20639862, 21817016].
TET1 controls consumption of 2-oxoglutarate(2-) [PMID 19372391, 20639862, 21057493, 21321204, 21496894, 21817016 and 5 more].
TET1 controls production of succinate(2-) [PMID 19372391, 20639862, 21057493, 21321204, 21496894, 21817016 and 5 more].